RHEA:84883: 1-octadecanoyl-2-(5Z,8Z,11Z,14Z)-eicosatetraenoyl-sn-glycero-3-phospho-1D-myo-inositol 4,5-bisphosphate(out) + cholesterol(in) = 1-octadecanoyl-2-(5Z,8Z,11Z,14Z)-eicosatetraenoyl-sn-glycero-3-phospho-1D-myo-inositol 4,5-bisphosphate(in) + cholesterol(out)

Left side:
- 1-octadecanoyl-2-(5Z,8Z,11Z,14Z)-eicosatetraenoyl-sn-glycero-3-phospho-1D-myo-inositol 4,5-bisphosphate [1-stearoyl-2-arachidonoyl-sn-glycero-3-phospho-1D-myo-inositol 4,5-biphosphate(5−)] (outside): CHEBI:77137; formula C47H80O19P3, charge -5; SMILES CCCCC/C=C\C/C=C\C/C=C\C/C=C\CCCC(=O)O[C@H](COC(=O)CCCCCCCCCCCCCCCCC)COP(=O)([O-])O[C@@H]1[C@H](O)[C@H](O)[C@@H](OP(=O)([O-])[O-])[C@H](OP(=O)([O-])[O-])[C@H]1O
- cholesterol (inside): CHEBI:16113; formula C27H46O, charge 0; SMILES CC(C)CCC[C@@H](C)[C@H]1CC[C@H]2[C@@H]3CC=C4C[C@@H](O)CC[C@]4(C)[C@H]3CC[C@]12C
Right side:
- 1-octadecanoyl-2-(5Z,8Z,11Z,14Z)-eicosatetraenoyl-sn-glycero-3-phospho-1D-myo-inositol 4,5-bisphosphate [1-stearoyl-2-arachidonoyl-sn-glycero-3-phospho-1D-myo-inositol 4,5-biphosphate(5−)] (inside): CHEBI:77137; formula C47H80O19P3, charge -5; SMILES CCCCC/C=C\C/C=C\C/C=C\C/C=C\CCCC(=O)O[C@H](COC(=O)CCCCCCCCCCCCCCCCC)COP(=O)([O-])O[C@@H]1[C@H](O)[C@H](O)[C@@H](OP(=O)([O-])[O-])[C@H](OP(=O)([O-])[O-])[C@H]1O
- cholesterol (outside): CHEBI:16113; formula C27H46O, charge 0; SMILES CC(C)CCC[C@@H](C)[C@H]1CC[C@H]2[C@@H]3CC=C4C[C@@H](O)CC[C@]4(C)[C@H]3CC[C@]12C
Reaction SMILES (left to right): CCCCC/C=C\C/C=C\C/C=C\C/C=C\CCCC(=O)O[C@H](COC(=O)CCCCCCCCCCCCCCCCC)COP(=O)([O-])O[C@@H]1[C@H](O)[C@H](O)[C@@H](OP(=O)([O-])[O-])[C@H](OP(=O)([O-])[O-])[C@H]1O.[H][C@@]12C/C=C3/C[C@@H](O)CC[C@]3(C)[C@@]1([H])CC[C@@]1(C)[C@@]2([H])CC[C@]1([H])[C@H](C)CCCC(C)C>>CCCCC/C=C\C/C=C\C/C=C\C/C=C\CCCC(=O)O[C@H](COC(=O)CCCCCCCCCCCCCCCCC)COP(=O)([O-])O[C@@H]1[C@H](O)[C@H](O)[C@@H](OP(=O)([O-])[O-])[C@H](OP(=O)([O-])[O-])[C@H]1O.[H][C@@]12C/C=C3/C[C@@H](O)CC[C@]3(C)[C@@]1([H])CC[C@@]1(C)[C@@]2([H])CC[C@]1([H])[C@H](C)CCCC(C)C
Status: approved, transport across a membrane, chemically balanced.
Specific form of: a 1,2-diacyl-sn-glycero-3-phospho-(1D-myo-inositol-4,5-bisphosphate)(out) + cholesterol(in) = a 1,2-diacyl-sn-glycero-3-phospho-(1D-myo-inositol-4,5-bisphosphate)(in) + cholesterol(out) (RHEA:84879)

Enzymes curated in Swiss-Prot (2 proteins, 2 organisms):
- Homo sapiens (Human): OSBPL2, Oxysterol-binding protein-related protein 2 (Q9H1P3; experimental; PMID:30581148)
- Mus musculus (Mouse): Osbpl2, Oxysterol-binding protein-related protein 2 (Q8BX94; by similarity)

Literature: PMID:30581148
